Organism: Homo sapiens
Source: DIANA-TarBase

Experimentally supported targets (491):
ABHD17C ABL2 ACAP2 ACLY ACOX1 ACVR1 ADAM9 ADAMTS1 ADAMTSL3 ADD3 ADNP ADORA2B AFAP1 AFDN AFF4 AFG3L2 AHSA2P AKIRIN1 ALCAM ALDH1L2 ALG9 ANKLE2 ANKRD13C ANKRD13C-DT ANKRD30B
ANXA5 AOX1 AP1G1 APPBP2 AREL1 ARF3 ARFGEF1 ARIH2 ARL6IP1 ARMCX1 ARPC4 ARPP19 ASAP1 ASCC3 ASPH ASPM ATAD2 ATP13A3 ATP2B1 ATP7B ATXN10 B3GNT7 B4GALT3 B4GALT7 BAZ1A
BEX3 BICC1 BLTP1 BMI1 BMP2K BMP8B BNIP3 BRPF3 BRWD1 BTG2 C1orf52 C2CD4A C6orf120 CAB39 CALU CAV1 CBX1 CCDC28B CCNT2 CCSER1 CCT5 CD44 CDC42EP3 CDK10 CELF1
CEMIP CEP120 CHD3 CHD6 CKAP5 CLIP1 CLK2 CMTR2 CNN3 CNOT6 COA7 COL12A1 COL5A1 COL5A3 CPEB4 CREBRF CRTAP CSNK1A1 CSNK1D CTCF CTNNB1 CTNND1 CTR9 CTTNBP2 CXXC1
CYP1B1 DCP1A DDX17 DDX54 DENND2D DHX15 DLGAP5 DMTF1 DNAJB6 DNAJC2 DNAJC6 DPF2 DYNC2H1 DYRK1A E2F8 ECT2 EDEM2 EDNRA EDRF1 EEIG1 EFHD2 EFS EFTUD2 EGLN1 EIF2B4
EIF4G3 ELAVL4 EML1 EPB41 ETNK1 EYA4 FAM120C FAM217B FAM234A FAM78A FARP2 FASTKD5 FBN1 FBN2 FBXO3 FBXW7 FIP1L1 FLCN FN1 FNBP1 FNDC3A FSTL1 FUCA1 G3BP2 GALNT1
GAPDH GATAD1 GATM GCA GCC2 GEM GFPT1 GGCT GGNBP2 GLS GNB1 GNS GOLGA4 GOLM1 GOLT1B GPD2 GPR107 GPR176 GPS1 GSE1 GXYLT1 H2AZ1 H3C15 HADH HEG1
HIF1AN HNRNPA1 HNRNPA2B1 HNRNPF HNRNPK HOOK1 HS2ST1 HSD17B12 HSP90AA1 IL24 INIP IP6K2 IRGQ ISL1 IST1 ITGB1 ITPKB ITSN1 ITSN2 JAK1 JAZF1 KCNB2 KCNJ6 KCNN3 KDM2A
KDM5A KDM5B KDM6A KDM6B KHSRP KIAA0586 KIAA1549 KIF21A KIF2A KIF5B KIFBP KIFC3 KLF3 KLF6 KLHL9 KMT2C KMT5B KPNA6 KPNB1 LAMC1 LARP4 LARP4B LBH LBR LCOR
LDLR LIMK2 LIN9 LIPT2 LMF2 LONRF1 LPCAT1 LRATD2 LRIG3 LRRC58 LSM3 LY6G5B LYSMD3 MAGEF1 MAL2 MAML3 MAP1B MARCHF6 MARCKS MARS2 MBTD1 MCL1 MDM4 MED6 MEF2A
MEGF9 MESD MFN1 MGA MIOS MKLN1 MKNK2 MMP1 MOAP1 MSN MTCH1 MTERF2 MTMR3 MYBBP1A MYCBP2 NABP1 NACC1 NAP1L1 NAV1 NAV2 NAV3 NCKAP1 NDUFC2 NDUFS4 NEBL
NECAP1 NFASC NFAT5 NFE2L2 NOL11 NOLC1 NOTCH2 NR3C1 NXF1 ONECUT2 PAICS PANK1 PARD6B PCDH17 PCLO PDE4DIP PDHX PDK4 PDPK1 PEG10 PEX5 PGM3 PHB1 PHF12 PHIP
PLAGL1 PLEKHA3 PLEKHA6 PLEKHA8 PLEKHG1 PLXNA2 PMAIP1 PNKD POGLUT1 POGZ POLDIP3 POLR3C POMK POU2F2 PPARGC1A PPIF PPIG PPIL4 PPM1G PRDM2 PRKAR2A PRKDC PRPF8 PRR14L PRUNE2
PTBP3 PTER PTGR3 PTPRJ PXDN PYGL RAB14 RAB30 RAB3B RALGAPB RANBP2 RAPGEF2 RBBP5 RBM23 RCAN1 RCAN2 RCBTB1 REL RLF RMND5A RND3 RNMT RO60 RPF1 RPL19
RPL31 RPN1 RPS24 RSF1 RUFY3 RUNX1 RYBP SACS SASH3 SATB2 SCYL2 SDCBP SEC24B SEC62 SEL1L SEMA6A SEMA7A SEPTIN11 SERPINE2 SESN2 SESTD1 SETX SF3B1 SGPL1 SH2B3
SIDT2 SIK2 SIKE1 SIX4 SLC2A3 SLC30A2 SLC30A9 SLC35F3 SLC4A8 SLC7A11 SLFN5 SLIT2 SLK SMAD9 SMIM8 SNAI2 SNRNP27 SNRPB SNX14 SNX19 SP1 SPAG9 SPPL2A SPTBN1 SPTY2D1
SREK1IP1 SRRM2 SRSF5 SSH1 SSR1 STARD7 STK4 STRN SUCO SUSD6 SYNE2 SYT4 SZRD1 TCIM TFPI TGFBR3 TIMCC TM9SF3 TMBIM6 TMED5 TMEM231 TMEM254 TMEM50A TMEM59 TMEM60
TMPRSS2 TMTC3 TMTC4 TNFAIP3 TNPO1 TNRC18 TNRC6A TNRC6B TPCN1 TPP1 TPR TRAPPC11 TRAPPC2B TRIM44 TSEN34 TSPYL1 U2AF2 UAP1 UBAP1 UBE2J1 UBE4A UBR4 UBR5 UBXN2A UGCG
UMAD1 USP25 USP46 USP47 USP9X UTP20 VAV3 VCPIP1 WARS2 WDCP WDR1 WEE1 WNK1 WSB1 XBP1 XPR1 YAP1 YPEL3 YWHAB ZBTB1 ZBTB10 ZBTB18 ZBTB25 ZBTB38 ZDBF2
ZFP36 ZFP36L1 ZFR ZFY ZFYVE9 ZKSCAN5 ZMYM2 ZMYM4 ZMYND8 ZNF430 ZNF518A ZNF608 ZNF621 ZNF639 ZNF662 ZW10

microRNA: hsa-miR-27b-3p
